Candidate Homo sapiens genes, from OCR of the figure and alias matching: MTOR, GSDMD, TRADD

Caption: Different death mechanisms of liver cells are involved in the pathogenesis of liver injury induced by MNPs. Liver damage caused by MNPs is associated with oxidative damage, inflammatory response, and liver fibrosis in the liver. Apoptosis, autophagy, pyroptosis, and necrosis are all pathways of hepatocyte death. ROS induced by MNPs is responsible for the lipid peroxidation injury of the hepatic subcellular organelles. Apoptosis is considered as type I programmed cell death and mainly mediated by endogenous mitochondrial pathway and exogenous death receptor pathway. Mitochondrial ROS inhibited Bcl-2, and Fas-related death domain proteins (FADD) were activated, all of which eventually activated caspase 3 or caspase 7. Autophagy cell death is a programmed cell death different from apoptosis with initiation, nucleation of autophagosomes, phagosome expansion and completion, and autolysosome docking. Mitochondria and endoplasmic reticulum oxidative stress cause changes in the upstream molecules of autophagy and regulate autophagy-related (Atg) molecules. Pyroptosis is a form of inflammatory cell death that characterized by caspase-1-dependent formation of plasma membrane pores, and mainly manifested by lysosome rupture, ROS production and the activation of inflammation, leading to the release of pro-inflammatory cytokines and cell lysis. Necrosis is due to the production of ROS or instability of lysosome, release of calpain, and decrease of ATP level. The characteristics of necrosis include plasma membrane rupture, mitochondrial swelling, lysosome rupture, and intracellular contents release. Cell necrosis leads to inflammation that is not related to caspase cascade.
Paper: The Toxicity Of Metallic Nanoparticles On Liver: The Subcellular Damages, Mechanisms, And Outcomes. Ying Yao, et al. Int J Nanomedicine. 2019;14:8787-8804. PMC6844216, F1
Pathway figure: Different death mechanisms of liver cells are involved in the pathogenesis of liver injury induced by MNPs
